Mir1195 (MGI:MGI:3783368)
Organism: Mus musculus
Type: Gene Ontology causal activity model

Annotated activities:
- Mir1195 acts causally upstream of or within sensory perception of sound [expression pattern: PMID 23646144]
- Mir1195 acts causally upstream of or within cellular response to tumor necrosis factor [expression pattern: PMID 24349514]